2-Hydroxyethyl-ThPP (cpd03049) in ModelSEED biochemistry

formula C14H21N4O8P2S, charge -1, mass 467.0; SMILES Cc1ncc(C[n+]2c(C(C)O)sc(CCOP(=O)([O-])OP(=O)([O-])O)c2C)c(N)n1; InChIKey RRUVJGASJONMDY-UHFFFAOYSA-M

Synonyms: 2-(1-hydroxyethyl)thiamine diphosphate; 2-(1-hydroxyethyl)thiamine diphosphate dianion; 2-(1-hydroxyethyl)thiamine(1+) diphosphate(3-); 2-(alpha-Hydroxyethyl)thiamine diphosphate; 2-(alpha-hydroxyethyl)-TPP; 2-(alpha-hydroxyethyl)-ThPP; 2-(alpha-hydroxyethyl)thiamine diphosphate; 3-[(4-amino-2-methylpyrimidin-5-yl)methyl]-2-(1-hydroxyethyl)-5-(2-diphosphonatoethyl)-4-methyl-1,3-thiazol-3-ium

KEGG C05125; MetaCyc 2-ALPHA-HYDROXYETHYL-THPP; ChEBI 58939; BiGG 2ahethmpp

Formed in:
- TPP + Acetaldehyde <=> 2-Hydroxyethyl-ThPP (rxn00544, EC 4.1.1.1)
- TPP + ALCTT <=> Pyruvate + 2-Hydroxyethyl-ThPP (rxn02185, EC 2.2.1.6)
- TPP + (S)-2-Acetolactate <=> Pyruvate + 2-Hydroxyethyl-ThPP (rxn15491, EC 2.2.1.6)
- 2-Hydroxyethyl-ThPP [inside] <=> 2-Hydroxyethyl-ThPP [outside] (rxn32729)
Consumed in:
- CO2 + 2-Hydroxyethyl-ThPP <=> Pyruvate + TPP + H+ (rxn00011, EC 1.2.4.1, 2.2.1.6)
- Lipoamide + 2-Hydroxyethyl-ThPP <=> TPP + S-Acetyldihydrolipoamide (rxn02342, EC 1.2.4.1)
- 2-Oxobutyrate + 2-Hydroxyethyl-ThPP <=> TPP + 2-Aceto-2-hydroxybutanoate (rxn03194, EC 2.2.1.6)
- 2-Hydroxyethyl-ThPP + Pyruvate-dehydrogenase-lipoate <=> TPP + Pyruvate-dehydrogenase-acetylDHlipoyl (rxn22957, EC 1.2.4.1)
- 2-Hydroxyethyl-ThPP + Enzyme N6-(lipoyl)lysine <=> TPP + [Dihydrolipoyllysine-residue acetyltransferase] S-acetyldihydrolipoyllysine (rxn39387)